# NLRP5
Organism: Homo sapiens
Identifier: P59047
Protein name: NACHT, LRR and PYD domains-containing protein 5

Regulation collected from pathway and interaction resources:
- PRKCE (Protein kinase C epsilon type) activates NLRP5 [SIGNOR, iPTMnet; PMID 19542546]
- Transcription factors without a cited paper, each regulates transcription of NLRP5: E2F1 [PAZAR, RegNetwork, TRED, DoRothEA confidence A]
- Phosphorylation at Ser331 by PRKCE [SIGNOR; PMID 19542546]

Intercellular roles and location: intracellular, receptor